# Patellamide C
KEGG compound C15735

Properties
- Formula: C37H46N8O6S2
- Exact mass: 762.2982
- Mol weight: 762.9411
- Sequence: Val Thr Ala Cys Ile Thr Phe Cys
- Type: Peptide
- Organism: Prochloron didemni (Symbiont of L.patella)

Cross-references
- CAS: 81120-74-3
- PubChem: 47205061
- ChEBI: 80064
- KNApSAcK: C00028809
- NIKKAJI: J674.661F
